Organism: Homo sapiens
Category: Drug Action

## Summary
Heroin is a mu-opioid agonist. It acts on endogenous mu-opioid receptors that are spread in discrete packets throughout the brain, spinal cord and gut in almost all mammals. Heroin, along with other opioids, are agonists to four endogenous neurotransmitters. They are beta-endorphin, dynorphin, leu-enkephalin, and met-enkephalin. The body responds to heroin in the brain by reducing (and sometimes stopping) production of the endogenous opioids when heroin is present. Endorphins are regularly released in the brain and nerves, attenuating pain.

Pathway: Heroin Action Pathway (SMP0000407, PW000413)